L-tryptophan biosynthesis in Coxiella burnetii (strain RSA 331 / Henzerling II)

Class: Amino-acid biosynthesis

Sub-pathway: L-tryptophan from chorismate
Step 5 of 5: Tryptophan synthase alpha chain, gene trpA (COXBURSA331_A1308), UniProt A9NDN6, EC 4.2.1.20
  (1S,2R)-1-C-(indol-3-yl)glycerol 3-phosphate + L-serine = D-glyceraldehyde 3-phosphate + L-tryptophan + H2O [RHEA:10532]
  Function: The alpha subunit is responsible for the aldol cleavage of indoleglycerol phosphate to indole and glyceraldehyde 3-phosphate.
  Evidence for the pathway: by sequence model
